Organism: Escherichia coli O6:K15:H31 (strain 536 / UPEC)

Member: L-fucose mutarotase, gene fucU (ECP_2787), UniProt Q0TE55, EC 5.1.3.29
  alpha-L-fucose = beta-L-fucose [RHEA:25580]
  Location: Cytoplasm
  Evidence for the pathway: by sequence model

Pathway: L-fucose metabolism (carbohydrate metabolism) in Escherichia coli O6:K15:H31 (strain 536 / UPEC).
